Pathway figure: Working model for NONO positively regulating IRF3-mediated IFNB signaling pathway by detection of PRRSV N
Paper: Swine NONO promotes IRF3-mediated antiviral immune response by Detecting PRRSV N protein. Dandan Jiang, et al. PLoS Pathog. 2024 Oct;20(10). PMC11482726, F10
Candidate Homo sapiens genes, from OCR of the figure and alias matching: NONO, IRF3, MAVS, TBK1

Caption: The working model for NONO positively regulating IRF3-mediated IFN-β signaling pathway by detection of PRRSV N
